A drug group

[Class]
Transporter substrate

This drug group is SLCO1B1 substrate.
KEGG drug group DG02856

[Members]
D02554  Rifaximin (JAN/USAN/INN)  <JP/US>
D10593  Roxadustat (JAN/USAN/INN)  <JP>
D00400  Valsartan (JP18/USP/INN)  <JP/US>
D00434  Simvastatin (JP18/USP/INN)  <JP/US>
Pravastatin
D08410  Pravastatin (INN)
D00893  Pravastatin sodium (JP18/USP)  <JP/US>
Fluvastatin
D07983  Fluvastatin (INN)
D00892  Fluvastatin sodium (JAN/USP)  <JP/US>
Atorvastatin
D07474  Atorvastatin (INN)  <US>
D00887  Atorvastatin calcium anhydorous
D02258  Atorvastatin calcium (USP); Atorvastatin calcium hydrate (JP18)  <JP/US>
D11095  Atorvastatin calcium propylene glycol solvate  <US>
Rosuvastatin
D08492  Rosuvastatin (INN)
D01915  Rosuvastatin calcium (JP18/USP)  <JP/US>
D10711  Pemafibrate (JAN)  <JP>
D10257  Ezetimibe and simvastatin  <US>
D11472  Remdesivir (JAN/USAN)  <JP/US>
Simeprevir
D10081  Simeprevir (JAN/USAN)
D10469  Simeprevir sodium (JAN)
D10093  Asunaprevir (JAN/USAN)
Grazoprevir
D11565  Grazoprevir (USAN/INN)
D10639  Grazoprevir (USAN); Grazoprevir hydrate (JAN)
D10582  Dasabuvir, ombitasvir, paritaprevir and ritonavir
D10745  Ombitasvir, paritaprevir and ritonavir
D11014  Glecaprevir and pibrentasvir  <JP/US>
D10882  Daclatasvir, asunaprevir and beclabuvir
D10801  Letermovir (JAN/USAN/INN)  <JP/US>
Sulfobromophthalein
D08548  Sulphobromophthalein (BAN)
D02210  Sulfobromophthalein sodium (JP18)
D09799  Carotegrast methyl (JAN)  <JP>
D09987  Vaniprevir (JAN/USAN/INN)
D11520  Ezetimibe and rosuvastatin  <JP>
